Reactions and enzymes of one metabolic pathway
1. a primary alcohol + NAD+ = an aldehyde + NADH + H+
   enzyme: alcohol dehydrogenase (EC 1.1.1.1) [Homo sapiens ADH1A, ADH1B, ADH1C, ADH6, ADH7, ADH5; Mus musculus Adh1, Adh7, Adh5; Saccharomyces cerevisiae S288C ADH1, ADH2, ADH3, ADH4, ADH5, SFA1; Escherichia coli K-12 yiaY, adhE, adhP, eutG, frmA; Arabidopsis thaliana ADH1, At1g22430, At1g22440, At1g32780, At1g64710, At4g22110, At5g24760, At5g42250, ADH2]; L-threonine 3-dehydrogenase (EC 1.1.1.103) [Mus musculus Tdh; Escherichia coli K-12 yiaY, tdh; Bacillus subtilis subsp. subtilis str. 168 tdh]; D-arabinitol 4-dehydrogenase (EC 1.1.1.11); L-iditol 2-dehydrogenase (EC 1.1.1.14) [Homo sapiens SORD; Mus musculus Sord; Bacillus subtilis subsp. subtilis str. 168 gutB]; mannitol-1-phosphate 5-dehydrogenase (EC 1.1.1.17) [Escherichia coli K-12 mtlD; Bacillus subtilis subsp. subtilis str. 168 mtlD]; carbonyl reductase (NADPH) (EC 1.1.1.184) [Homo sapiens CBR1, CBR3, DHRS4; Mus musculus Cbr1, Cbr2, Cbr3, Dhrs4]; long-chain-alcohol dehydrogenase (EC 1.1.1.192); alcohol dehydrogenase (NADP+) (EC 1.1.1.2) [Homo sapiens AKR1A1, AKR7A3; Mus musculus Akr1a1; Saccharomyces cerevisiae S288C ADH6, ADH7, YPR1; Escherichia coli K-12 ahr, dkgA, dkgB, gpr, yahK, yeaE, yqhD]; 1,3-propanediol dehydrogenase (EC 1.1.1.202); aldose reductase (EC 1.1.1.21) [Homo sapiens AKR1B1; Mus musculus Akr1b7, Akr1b8, Akr1b1; Saccharomyces cerevisiae S288C GRE3]; methanol dehydrogenase (EC 1.1.1.244); cyclohexanol dehydrogenase (EC 1.1.1.245); 3-methylbutanal reductase (EC 1.1.1.265) [Saccharomyces cerevisiae S288C GRE2]; S-(hydroxymethyl)glutathione dehydrogenase (EC 1.1.1.284) [Homo sapiens ADH5; Mus musculus Adh5; Saccharomyces cerevisiae S288C SFA1; Escherichia coli K-12 frmA; Arabidopsis thaliana ADH2]; S-(hydroxymethyl)mycothiol dehydrogenase (EC 1.1.1.306); (R,R)-butanediol dehydrogenase (EC 1.1.1.4) [Homo sapiens SORD; Saccharomyces cerevisiae S288C BDH1; Bacillus subtilis subsp. subtilis str. 168 bdhA]; D-xylose reductase (NADPH) (EC 1.1.1.431) [Saccharomyces cerevisiae S288C GRE3]; glycerol dehydrogenase (EC 1.1.1.6) [Escherichia coli K-12 gldA]; alcohol dehydrogenase [NAD(P)+] (EC 1.1.1.71) [Homo sapiens CBR1; Mus musculus Cbr1]; octanol dehydrogenase (EC 1.1.1.73); lactaldehyde reductase (EC 1.1.1.77) [Escherichia coli K-12 fucO]; methylglyoxal reductase (NADH) (EC 1.1.1.78) [Saccharomyces cerevisiae S288C ADH1]; isopropanol dehydrogenase (NADP+) (EC 1.1.1.80); (R)-specific secondary alcohol dehydrogenase (NADH) (EC 1.1.1.B4)
   note: general reaction   NADP+ (ec 1.1.1.71, see R00625); NADP+ (ec 1.1.1.71, see R00746); natural substrates
   ids: KEGG R00623,R00754,R07326; MetaCyc ALCOHOL-DEHYDROG-GENERIC-RXN,ALCOHOL-DEHYDROG-RXN,ALCOHOL-DEHYDROGENASE-NADP+-RXN_WOP; SABIO-RK 597; BRENDA BR29164,BS139564,BS405084
2. (R)-lactate + NAD+ = pyruvate + NADH + H+
   enzyme: L-lactate dehydrogenase (EC 1.1.1.27) [Homo sapiens LDHAL6A, LDHAL6B, LDHA, LDHB, LDHC; Mus musculus Ldha, Ldhb, Ldhc; Bacillus subtilis subsp. subtilis str. 168 ldh]; D-lactate dehydrogenase (EC 1.1.1.28) [Escherichia coli K-12 ldhA]; D-2-hydroxyacid dehydrogenase (NAD+) (EC 1.1.1.345)
   note: natural substrates
   ids: KEGG R00704; MetaCyc DLACTDEHYDROGNAD-RXN; SABIO-RK 155; BRENDA BR29291
3. (S)-malate + NAD+ = oxaloacetate + NADH + H+
   enzyme: L-lactate dehydrogenase (EC 1.1.1.27) [Homo sapiens LDHAL6A, LDHAL6B, LDHA, LDHB, LDHC; Mus musculus Ldha, Ldhb, Ldhc; Bacillus subtilis subsp. subtilis str. 168 ldh]; D-lactate dehydrogenase (EC 1.1.1.28) [Escherichia coli K-12 ldhA]; malate dehydrogenase [NAD(P)+] (EC 1.1.1.299); L-2-hydroxycarboxylate dehydrogenase (NAD+) (EC 1.1.1.337); malate dehydrogenase (EC 1.1.1.37) [Homo sapiens MDH1, MDH2, PHGDH; Mus musculus Mdh1, Mdh2; Saccharomyces cerevisiae S288C MDH2, MDH1, MDH3; Escherichia coli K-12 mdh; Arabidopsis thaliana MDH1, MDH2, MDH3, At1g53240, At3g15020, At3g47520, PMDH1, PMDH2; Bacillus subtilis subsp. subtilis str. 168 mdh]; L-2-hydroxycarboxylate dehydrogenase [NAD(P)+] (EC 1.1.1.375); malate dehydrogenase (oxaloacetate-decarboxylating) (EC 1.1.1.38) [Homo sapiens ME2; Mus musculus Me2; Saccharomyces cerevisiae S288C MAE1; Escherichia coli K-12 maeA; Bacillus subtilis subsp. subtilis str. 168 mleA, maeA, malS]; hydroxypyruvate reductase (EC 1.1.1.81) [Homo sapiens GRHPR; Mus musculus Grhpr; Saccharomyces cerevisiae S288C GOR1; Escherichia coli K-12 ghrA, ghrB; Arabidopsis thaliana HPR2, HPR3]; malate dehydrogenase (NADP+) (EC 1.1.1.82) [Arabidopsis thaliana At5g58330]; 3-isopropylmalate dehydrogenase (EC 1.1.1.85) [Saccharomyces cerevisiae S288C LEU2; Escherichia coli K-12 leuB; Arabidopsis thaliana IMDH1, IMDH2, IMDH3; Bacillus subtilis subsp. subtilis str. 168 leuB]; phosphoglycerate dehydrogenase (EC 1.1.1.95) [Homo sapiens PHGDH; Mus musculus Phgdh; Saccharomyces cerevisiae S288C SER33, SER3; Escherichia coli K-12 serA; Arabidopsis thaliana PGDH1, PGDH2, PGDH3; Bacillus subtilis subsp. subtilis str. 168 serA]; diiodophenylpyruvate reductase (EC 1.1.1.96)
   note: natural substrates
   ids: KEGG R00342; MetaCyc MALATE-DEH-RXN,RXN-10813_WOP; SABIO-RK 113; BRENDA BR29300,BS188027
4. (S)-malate = fumarate + H2O
   enzyme: fumarate hydratase (EC 4.2.1.2) [Homo sapiens FH; Mus musculus Fh; Saccharomyces cerevisiae S288C FUM1; Escherichia coli K-12 fumA, fumB, fumC, fumD, fumE; Arabidopsis thaliana FUM1, FUM2; Bacillus subtilis subsp. subtilis str. 168 fumC]; (S)-2-methylmalate dehydratase (EC 4.2.1.34)
   note: natural substrates
   ids: KEGG R01082; MetaCyc FUMHYDR-RXN; SABIO-RK 256; BRENDA BR3389
5. acetaldehyde + CoA + NAD+ = acetyl-CoA + NADH + H+
   enzyme: acetaldehyde dehydrogenase (acetylating) (EC 1.2.1.10) [Escherichia coli K-12 mhpF, adhE, eutE]; hexadecanal dehydrogenase (acylating) (EC 1.2.1.42); butanal dehydrogenase (EC 1.2.1.57); propanal dehydrogenase (CoA-propanoylating) (EC 1.2.1.87)
   note: natural substrates
   ids: KEGG R00228; MetaCyc ACETALD-DEHYDROG-RXN; SABIO-RK 163; BRENDA BR36771
6. acetyl-CoA + formate = CoA + pyruvate
   enzyme: formate C-acetyltransferase (EC 2.3.1.54) [Escherichia coli K-12 pflB, tdcE]
   note: natural substrates
   ids: KEGG R00212; MetaCyc PYRUVFORMLY-RXN; SABIO-RK 146; BRENDA BR44056
7. formate = H2 + CO2
   enzyme:  (EC 1.17.98); no enzyme assigned; hydrogenase (acceptor) (EC 1.12.99.6) [Escherichia coli K-12 hyaB, hybC, hyaA, hybO]
   note: natural substrates
   ids: MetaCyc FHLMULTI-RXN; BRENDA BS397400
8. ATP + acetate = ADP + acetyl phosphate
   enzyme: acetate kinase (EC 2.7.2.1) [Escherichia coli K-12 ackA, eutP, eutQ; Bacillus subtilis subsp. subtilis str. 168 ackA]; propionate kinase (EC 2.7.2.15) [Escherichia coli K-12 tdcD]; carbamate kinase (EC 2.7.2.2) [Escherichia coli K-12 allK]; phosphoribosylglycinamide formyltransferase 1 (EC 2.1.2.2) [Homo sapiens GART; Mus musculus Gart; Saccharomyces cerevisiae S288C ADE8; Escherichia coli K-12 purN; Arabidopsis thaliana PUR3; Bacillus subtilis subsp. subtilis str. 168 purN]
   note: natural substrates
   ids: KEGG R00315; MetaCyc ACETATEKIN-RXN; SABIO-RK 71; BRENDA BR47820
9. succinate + menaquinone + 2 H+[side 1] = fumarate + menaquinol + 2 H+[side 2]
   enzyme: succinate dehydrogenase (electrogenic, proton-motive force generating) (EC 7.1.1.12); succinate dehydrogenase (EC 1.3.5.1) [Homo sapiens SDHA, SDHB; Mus musculus Sdha, Sdhb; Saccharomyces cerevisiae S288C SDH1, SDH2, YJL045W; Escherichia coli K-12 frdA, frdB, sdhA, sdhB; Arabidopsis thaliana SDH1-1, SDH1-2, SDH2-1, SDH2-2, SDH2-3; Bacillus subtilis subsp. subtilis str. 168 sdhA, sdhB]
   note: Menaquinone is a poor electron acceptor from succinate and this reaction is energetically unfavourable. Succinate:menaquinone oxidoreductase activity is specifically inhibited by agents which dissipate the membrane potential implicating the proton gradient as a driving force. In this model the protons for menaquinone reduction are taken up from the periplasm, the protons liberated upon succinate oxidation are released to the cytoplasm and both reactions are linked by the transfer of electrons through the enzyme |CITS: [9799121]| (see also |CITS: [17154542]|); natural substrates
   ids: MetaCyc R601-RXN,RXN-21394; SABIO-RK 7838; BRENDA BR53482
10. D-isocitrate + NADP+ = 2-oxoglutarate + CO2 + NADPH
   enzyme: isocitrate dehydrogenase (NADP+) (EC 1.1.1.42) [Homo sapiens IDH1, IDH2; Mus musculus Idh1, Idh2; Saccharomyces cerevisiae S288C IDP2, IDP3, IDP1; Escherichia coli K-12 icd; Arabidopsis thaliana CICDH, At5g14590, ICDH; Bacillus subtilis subsp. subtilis str. 168 icd]
   note: natural substrates
   ids: MetaCyc ISOCITDEH-RXN; SABIO-RK 14842,15247; BRENDA BS370920
11. ATP + pyruvate = ADP + phosphoenolpyruvate
   enzyme: pyruvate kinase (EC 2.7.1.40) [Homo sapiens PKM, PKLR; Mus musculus Pkm, Pklr; Saccharomyces cerevisiae S288C CDC19, PYK2; Escherichia coli K-12 pykF, pykA; Arabidopsis thaliana At4g26390, PKP1, PKP2, PKP3, PKP4; Bacillus subtilis subsp. subtilis str. 168 pyk]
   note: natural substrates
   ids: KEGG R00200; MetaCyc PEPDEPHOS-RXN; SABIO-RK 9; BRENDA BR47778
12. phosphate + oxaloacetate = phosphoenolpyruvate + HCO3-
   enzyme: phosphoenolpyruvate carboxylase (EC 4.1.1.31) [Escherichia coli K-12 ppc; Arabidopsis thaliana PPC1, PPC2, PPC3, PPC4]
   note: natural substrates
   ids: MetaCyc PEPCARBOX-RXN; BRENDA BR290
13. acetyl-CoA + H2O + oxaloacetate = citrate + CoA
   enzyme: citrate (Si)-synthase (EC 2.3.3.1) [Homo sapiens CS; Mus musculus Cs; Saccharomyces cerevisiae S288C CIT1, CIT3]; homocitrate synthase (EC 2.3.3.14) [Saccharomyces cerevisiae S288C LYS20, LYS21]; citrate synthase (unknown stereospecificity) (EC 2.3.3.16) [Saccharomyces cerevisiae S288C CIT2; Escherichia coli K-12 gltA, prpC; Arabidopsis thaliana CSY1, CSY2, CSY3, CSY4, CSY5; Bacillus subtilis subsp. subtilis str. 168 citZ, citA, mmgD]; citrate (Re)-synthase (EC 2.3.3.3)
   note: (pro-S)-carboxymethyl-forming (ec 2.3.3.1)   (pro-R)-carboxymethyl-forming (ec 2.3.3.3)   unknown stereospecificity (ec 2.3.3.16); The mammalian citrate synthase is located solely in the mitochondrial matrix. Citrate enters the mitochondrial matrix to react with the enzyme. Experiments done in rat liver indicate that this reaction is physiologically irreversible |CITS: [7060582]|. The reaction occurs in peroxisome in fungi |CITS: [1897942]| and plants |CITS: [15923350]| and in bacterial cytosol |CITS: [4211224]|.; natural substrates
   ids: KEGG R00351; MetaCyc CITSYN-RXN; SABIO-RK 267; BRENDA BR44118
14. acetyl-CoA + phosphate = CoA + acetyl phosphate
   enzyme: phosphate butyryltransferase (EC 2.3.1.19) [Bacillus subtilis subsp. subtilis str. 168 yqiS]; phosphate propanoyltransferase (EC 2.3.1.222); phosphate acetyltransferase (EC 2.3.1.8) [Escherichia coli K-12 eutD, pta; Bacillus subtilis subsp. subtilis str. 168 pta]
   note: natural substrates
   ids: KEGG R00230; MetaCyc PHOSACETYLTRANS-RXN; SABIO-RK 72; BRENDA BR44082
15. citrate = cis-aconitate + H2O
   enzyme: 2-methylcitrate dehydratase (2-methyl-trans-aconitate forming) (EC 4.2.1.117); aconitate hydratase (EC 4.2.1.3) [Homo sapiens ACO1, ACO2; Mus musculus Aco1, Aco2; Saccharomyces cerevisiae S288C ACO1; Escherichia coli K-12 acnA, acnB, prpD; Arabidopsis thaliana ACO1, ACO2, ACO3; Bacillus subtilis subsp. subtilis str. 168 citB]; no enzyme assigned
   note: natural substrates
   ids: KEGG R01325; MetaCyc ACONITATEDEHYDR-RXN; SABIO-RK 268; BRENDA BR419
16. cis-aconitate + H2O = D-threo-isocitrate
   enzyme: no enzyme assigned
   note: natural substrates
   ids: MetaCyc ACONITATEHYDR-RXN
Gene names in square brackets are Swiss-Prot proteins with that EC number.

Pathway: mixed acid fermentation (MetaCyc pathway; reactions matched in BKMS-react)